MAPK12 (mitogen-activated protein kinase 12)
Signalling relations curated in SPIKE. Organism: Homo sapiens.

Member of: p38 (family)
Interacts with: SNTA1 (Y2H) [PMID 10212242]; PKN1 (Y2H) [PMID 17145710]; GRB2 (IP) [PMID 16189514]